EC 1.2.99.8: glyceraldehyde dehydrogenase (FAD-containing)

Other names: glyceraldehyde oxidoreductase
Class: Oxidoreductases (EC 1.-.-.-) > Acting on the aldehyde or oxo group of donors (EC 1.2.-.-) > With other acceptors (EC 1.2.99.-)
Reaction catalysed:
- D-glyceraldehyde + A + H2O = (R)-glycerate + AH2 + H(+)
Rhea reactions: D-glyceraldehyde + A + H2O = (R)-glycerate + AH2 + H(+) (RHEA:36047)
Comments:
- The enzyme from the archaeon Sulfolobus acidocaldarius catalyzes the oxidation of D-glyceraldehyde in the nonphosphorylative Entner-Doudoroff pathway.
- With 2,6-dichlorophenolindophenol as artificial electron acceptor, the enzyme shows a broad substrate range, but is most active with D-glyceraldehyde.
- It is not known which acceptor is utilized in vivo.
Cofactors recorded on its proteins: Mo-molybdopterin guanine dinucleotide (1), FAD (1), [2Fe-2S] cluster (1)

Swiss-Prot proteins (3 in 1 organisms):
- Sulfolobus acidocaldarius (strain ATCC 33909 / DSM 639 / JCM 8929 / NBRC 15157 / NCIMB 11770): cutA (Q4J6M3), cutB (Q4J6M6), cutC (Q4J6M5)
